# PPP3CB
Organism: Homo sapiens

Complexes listed under this subunit:
- PPP3CB, PPP3R2 [KEGG-MEDICUS]
- Calcineurin-Calmodulin-AKAP5 complex, beta-R2 variant: CALM2, PPP3CB, AKAP5, PPP3R2 [ComplexPortal; PMID 14755292, 11015619]
- Calcineurin-Calmodulin complex, beta-R2 variant: CALM2, PPP3CB, PPP3R2 [ComplexPortal; PMID 27597899, 22343722, 17640527, 9660947, 18296442, 15757646, 11123943, 14755292, 11015619, 8631904, 22688515]